Organism: Homo sapiens
Source: DisGeNet, disease

Members (29):
1. ALB, CAV1, CELF2, COPS5, CSF3, CTNNB1, CUL1, CUL4A, DERL1, ELMO1, EP300, FBXO6, HLA-A, HLA-B, HLA-C, IFNA2, IFNG, MIF, NEDD4, NOS2, NUCB1, PARP1, PML, PSMC5, PTGER3, PTGIS, RB1, RBX1, VCP

Category: Mycoplasma-Induced Stevens-Johnson Syndrome